A drug

Properties:
- Formula: C17H19NO3. HCl
- Exact mass: 321.1132
- Mol weight: 321.80

Efficacy:
- Analgesic (narcotic), Opioid receptor agonist

Targets:
- OPRM1

Pathways of the targets:
- Neuroactive ligand-receptor interaction (hsa04080)

Metabolism:
- Enzyme: UGT

Interactions:
- Drug interaction

Class:
- Neuropsychiatric agent
- DG01564  Opioid receptor agonist
- DG01563  mu-Opioid receptor agonist
- Analgesic
- DG01984  Opioid analgesics
- Metabolizing enzyme substrate
- DG02924  UGT substrate

This drug is Hydromorphone hydrochloride (JAN/USP).
KEGG drug D00839
Also called: Dilaudid (TN); Exalgo (TN); Palladone (TN)

Products:
- HYDROMORPHONE HYDROCHLORIDE (Akorn), HYDROMORPHONE HYDROCHLORIDE (American Health Packaging), HYDROMORPHONE HYDROCHLORIDE (Aurolife Pharma), HYDROMORPHONE HYDROCHLORIDE (Bryant Ranch Prepack), HYDROMORPHONE HYDROCHLORIDE (Bryant Ranch Prepack), HYDROMORPHONE HYDROCHLORIDE (Bryant Ranch Prepack), HYDROMORPHONE HYDROCHLORIDE (Elite Laboratories), HYDROMORPHONE HYDROCHLORIDE (Hospira), HYDROMORPHONE HYDROCHLORIDE (Lake Erie Medical DBA Quality Care Products LLC), HYDROMORPHONE HYDROCHLORIDE (Lannett Company), HYDROMORPHONE HYDROCHLORIDE (Lannett Company), HYDROMORPHONE HYDROCHLORIDE (Lohxa), HYDROMORPHONE HYDROCHLORIDE (Paddock Laboratories), HYDROMORPHONE HYDROCHLORIDE (RedPharm Drug), HYDROMORPHONE HYDROCHLORIDE (Rhodes Pharmaceuticals L.P.), HYDROMORPHONE HYDROCHLORIDE (SpecGx LLC), HYDROMORPHONE HYDROCHLORIDE (SpecGx LLC), HYDROMORPHONE HYDROCHLORIDE (Teva Parenteral Medicines), HYDROMORPHONE HYDROCHLORIDE (Trigen Laboratories), HYDROMORPHONE HYDROCHLORIDE (West-Ward Pharmaceuticals Corp.), HYDROMORPHONE HYDROCHLORIDE (West-Ward Pharmaceuticals Corp.)

Classification:
- Anatomical Therapeutic Chemical (ATC) classification > N NERVOUS SYSTEM > N02 ANALGESICS > N02A OPIOIDS > N02AA Natural opium alkaloids > N02AA03 Hydromorphone
- USP drug classification > Analgesics > Opioid Analgesics, Long-acting > Hydromorphone
- USP drug classification > Analgesics > Opioid Analgesics, Short-acting > Hydromorphone
- Therapeutic category of drugs in Japan > 8  Narcotics > 81  Alkaloidal narcotics > 811  Opium alkaloids > 8119  Others
- Drug groups > Neuropsychiatric agent > DG01564  Opioid receptor agonist > DG01563  mu-Opioid receptor agonist > DG00811  Hydromorphone
- Drug groups > Analgesic > DG01984  Opioid analgesics > DG00811  Hydromorphone
- Drug groups > Metabolizing enzyme substrate > DG02924  UGT substrate > DG00811  Hydromorphone
- Target-based classification of drugs > G Protein-coupled receptors > Rhodopsin family > Opioid > OPRM1
- New drug approvals in Japan [br08318.html] > Drugs with new active ingredients
- Drug metabolizing enzymes and transporters [br08309.html] > Drug metabolizing enzymes

Comment:
- Opium alkaloid
- Therapeutic category: 8119
- ATC code: N02AA03
- Chemical structure group: DG00811
- Product (DG00811): D00839<JP/US>

Cross-references:
- CAS: 71-68-1
- PubChem: 7847904
- ChEBI: 5791
- LigandBox: D00839
- J-GLOBAL: J252.891F
